Automatic matches of the figure's words to Homo sapiens gene names (unchecked): MYD88, TLR2, TLR1, TLR4, MXRA8, IRF7, TLR7, TLR8, IRF1, IRF3, CCL2, TLR3, EBI3, TBK1, NLRP3, AIM2, CGAS

Caption: Overview of innate immunity signaling pathways engaged during CHIKV infection. Viral PAMPs are sensed at the cell surface by PRRs such as TLR4 and TLR1/2, leading to NF-κB activation and the induction of inflammatory gene expression. CHIKV entry is mediated by clathrin-mediated endocytosis, followed by fusion of the viral envelope with the endosomal membrane, releasing the positive-strand genomic RNA into the cytoplasm. Translation of the non-structural proteins gives rise to the early replicase complex, which associates with the cell membrane and induces the formation of spherule-shaped replication organelles. Viral RNA may access endosomal TLR3 and TLR7/8 through alternative pathways, such as endocytosis of virions, uptake of infected cell material, or autophagy-mediated delivery to endolysosomes (not illustrated), potentially enabling the recognition of dsRNA and ssRNA and the activation of IRF- and NF-κB–dependent signaling pathways that drive inflammatory and antiviral responses. In the cytosol, dsRNA intermediates are also recognized by RIG-I and MDA5, signaling via MAVS to promote IFN-I production, while LGP2 binds CHIKV RNA and may exert modulatory functions. Cytoplasmic accumulation of mtDNA acts as a DAMP, triggering the cGAS–STING pathway and further IRF activation. In parallel, ionic imbalance and potassium efflux activate NLRP3 and AIM2 inflammasomes, leading to caspase-1 activation and IL-1β secretion. Adapted from (36, 203). Image created in https://BioRender.com. Created in BioRender. de França da Silva, J. S. (2026) https://BioRender.com/yh5nkpu
Paper: Innate immune sensing of alphavirus chikungunya: balancing antiviral defense and pathogenesis. Juliane Santos de França da Silva, et al. Front Immunol. 2026 Apr 29;17(NA). PMC13168119, F1
Pathway figure: Innate immunity signaling pathways engaged during CHIKV infection
